Estradiol (part 9 of 14)
Rattus norvegicus, Comparative Toxicogenomics Database, MeSH D004958

- [estradiol 3-benzoate co-treated with [Testosterone co-treated with Estradiol]] results in increased expression of NKG7 mRNA (PMID 32741896)
- [estradiol 3-benzoate co-treated with [Testosterone co-treated with Estradiol]] results in decreased expression of NKX1-2 mRNA (PMID 32741896)
- [estradiol 3-benzoate co-treated with [Testosterone co-treated with Estradiol]] results in increased expression of NLRC3 mRNA (PMID 32741896)
- [estradiol 3-benzoate co-treated with [Testosterone co-treated with Estradiol]] results in increased expression of NLRC5 mRNA (PMID 32741896)
- [estradiol 3-benzoate co-treated with [Testosterone co-treated with Estradiol]] results in increased expression of NLRP12 mRNA (PMID 32741896)
- [estradiol 3-benzoate co-treated with [Testosterone co-treated with Estradiol]] results in increased expression of NLRP1A mRNA (PMID 32741896)
- [estradiol 3-benzoate co-treated with [Testosterone co-treated with Estradiol]] results in increased expression of NLRP3 mRNA (PMID 32741896)
- [bisphenol A co-treated with Estradiol] results in decreased expression of NME2 mRNA (PMID 26496021)
- [bisphenol A co-treated with Estradiol] results in increased expression of NMNAT1 mRNA (PMID 26496021)
- [bisphenol A co-treated with Estradiol] results in decreased expression of NNT mRNA (PMID 26496021)
- [bisphenol A co-treated with Estradiol] results in decreased expression of NOL10 mRNA (PMID 26496021)
- [estradiol 3-benzoate co-treated with [Testosterone co-treated with Estradiol]] results in decreased expression of NOL10 mRNA (PMID 32741896)
- 5,11-diethyl-5,6,11,12-tetrahydrochrysene-2,8-diol inhibits the reaction [Estradiol results in increased expression of NOS2 protein] (PMID 11583108)
- Estradiol inhibits the reaction [RELA protein binds to NOS2 promoter] (PMID 17053178)
- Fulvestrant inhibits the reaction [Estradiol results in increased expression of NOS2 protein] (PMID 11583108)
- 5,11-diethyl-5,6,11,12-tetrahydrochrysene-2,8-diol inhibits the reaction [Estradiol results in increased expression of NOS3 protein] (PMID 11583108)
- Fulvestrant inhibits the reaction [Estradiol results in increased expression of NOS3 protein] (PMID 11583108)
- Medroxyprogesterone Acetate inhibits the reaction [Estradiol results in increased expression of NOS3 protein] (PMID 15358673)
- [bisphenol A co-treated with Estradiol] results in increased expression of NOSTRIN mRNA (PMID 26496021)
- [estradiol 3-benzoate co-treated with [Testosterone co-treated with Estradiol]] results in increased expression of NOX4 mRNA (PMID 32741896)
- [bisphenol A co-treated with Estradiol] results in increased expression of NOXA1 mRNA (PMID 26496021)
- [estradiol 3-benzoate co-treated with [Testosterone co-treated with Estradiol]] results in increased expression of NOXO1 mRNA (PMID 32741896)
- [Estradiol co-treated with Plant Preparations] results in increased expression of NOXO1 mRNA (PMID 26945725)
- [estradiol 3-benzoate co-treated with [Testosterone co-treated with Estradiol]] results in increased expression of NP4 mRNA (PMID 32741896)
- [bisphenol A co-treated with Estradiol] results in increased expression of NPAS3 mRNA (PMID 26496021)
- 2-(2-amino-3-methoxyphenyl)-4H-1-benzopyran-4-one inhibits the reaction [Estradiol results in increased expression of NPPA mRNA] (PMID 19111554)
- Fulvestrant inhibits the reaction [[Estradiol co-treated with Phenylephrine] results in increased expression of NPPA protein] (PMID 14718400)
- Fulvestrant inhibits the reaction [Estradiol results in increased expression of NPPA mRNA] (PMID 14718400)
- [estradiol 3-benzoate co-treated with [Testosterone co-treated with Estradiol]] results in increased expression of NPR1 mRNA (PMID 32741896)
- [bisphenol A co-treated with Estradiol] results in decreased expression of NPR3 mRNA (PMID 26496021)
- NPVF protein results in decreased susceptibility to Estradiol (PMID 19022888)
- [bisphenol A co-treated with Estradiol] results in increased expression of NPY1R mRNA (PMID 26496021)
- [estradiol 3-benzoate co-treated with [Testosterone co-treated with Estradiol]] results in increased expression of NPY4R mRNA (PMID 32741896)
- [alpha-Tocopherol co-treated with beta-Tocopherol co-treated with gamma-Tocopherol co-treated with delta-tocopherol] affects the reaction [Estradiol affects the expression of NQO1 mRNA] (PMID 22389237)
- [alpha-Tocopherol co-treated with beta-Tocopherol co-treated with gamma-Tocopherol co-treated with delta-tocopherol] affects the reaction [Estradiol affects the expression of NQO1 protein] (PMID 22389237)
- Clofibrate inhibits the reaction [Estradiol results in increased activity of NQO1 protein] (PMID 15212807)
- Resveratrol inhibits the reaction [Estradiol results in decreased expression of NQO1 mRNA] (PMID 24894866)
- Resveratrol inhibits the reaction [Estradiol results in decreased expression of NQO1 protein] (PMID 24894866)
- [Testosterone co-treated with Estradiol] results in increased expression of NQO1 mRNA (PMID 32741896)
- Estradiol inhibits the reaction [KN 62 results in decreased activity of NR1I3 protein] (PMID 11075820)
- [estradiol 3-benzoate co-treated with [Testosterone co-treated with Estradiol]] results in decreased expression of NR2E3 mRNA (PMID 32741896)
- NR3C1 protein binds to Estradiol (PMID 1597467)
- [estradiol 3-benzoate co-treated with [Testosterone co-treated with Estradiol]] results in increased expression of NR5A2 mRNA (PMID 32741896)
- [bisphenol A co-treated with Estradiol] results in decreased expression of NRCAM mRNA (PMID 26496021)
- [Estradiol co-treated with Norepinephrine] results in decreased expression of NRF1 mRNA (PMID 16954335)
- [estradiol 3-benzoate co-treated with [Testosterone co-treated with Estradiol]] results in increased expression of NRGN mRNA (PMID 32741896)
- [estradiol 3-benzoate co-treated with [Testosterone co-treated with Estradiol]] results in increased expression of NRP1 mRNA (PMID 32741896)
- [bisphenol A co-treated with Estradiol] results in decreased expression of NT5DC3 mRNA (PMID 26496021)
- Progesterone inhibits the reaction [Estradiol results in increased expression of NTF3 protein] (PMID 15570173)
- [Estradiol co-treated with Excitatory Amino Acid Agonists] results in increased expression of NTF4 mRNA (PMID 29425760)
- [Estradiol co-treated with Plant Preparations] results in decreased expression of NTN1 mRNA (PMID 26945725)
- [bisphenol A co-treated with Estradiol] results in increased expression of NTRK3 mRNA (PMID 26496021)
- [Testosterone co-treated with Estradiol] results in increased expression of NUBPL mRNA (PMID 32741896)
- [bisphenol A co-treated with Estradiol] results in decreased expression of NUP107 mRNA (PMID 26496021)
- [Testosterone co-treated with Estradiol] results in increased expression of NXPE3 mRNA (PMID 32741896)
- [estradiol 3-benzoate co-treated with [Testosterone co-treated with Estradiol]] results in decreased expression of NXPH3 mRNA (PMID 32741896)
- [estradiol 3-benzoate co-treated with [Testosterone co-treated with Estradiol]] results in increased expression of OAS1A mRNA (PMID 32741896)
- [estradiol 3-benzoate co-treated with [Testosterone co-treated with Estradiol]] results in increased expression of OAS1B mRNA (PMID 32741896)
- [estradiol 3-benzoate co-treated with [Testosterone co-treated with Estradiol]] results in increased expression of OAS1I mRNA (PMID 32741896)
- [estradiol 3-benzoate co-treated with [Testosterone co-treated with Estradiol]] results in increased expression of OAS1K mRNA (PMID 32741896)
- [estradiol 3-benzoate co-treated with [Testosterone co-treated with Estradiol]] results in increased expression of OAS2 mRNA (PMID 32741896)
- [estradiol 3-benzoate co-treated with [Testosterone co-treated with Estradiol]] results in increased expression of OASL mRNA (PMID 32741896)
- [estradiol 3-benzoate co-treated with [Testosterone co-treated with Estradiol]] results in increased expression of OASL2 mRNA (PMID 32741896)
- [bisphenol A co-treated with Estradiol] results in decreased expression of OAT mRNA (PMID 26496021)
- [estradiol 3-benzoate co-treated with [Testosterone co-treated with Estradiol]] results in decreased expression of OBP1F mRNA (PMID 32741896)
- [bisphenol A co-treated with Estradiol] results in increased expression of OBP2A mRNA (PMID 26496021)
- [estradiol 3-benzoate co-treated with [Testosterone co-treated with Estradiol]] results in increased expression of OBP2A mRNA (PMID 32741896)
- [estradiol 3-benzoate co-treated with [Testosterone co-treated with Estradiol]] results in increased expression of OBSCN mRNA (PMID 32741896)
- Estradiol promotes the reaction [bisphenol A results in decreased expression of OCLN mRNA] (PMID 27174447)
- [bisphenol A co-treated with Estradiol] results in increased expression of ODF2L mRNA (PMID 26496021)
- [bisphenol A co-treated with Estradiol] results in decreased expression of ODR4 mRNA (PMID 26496021)
- Resveratrol inhibits the reaction [Estradiol results in decreased expression of OGG1 mRNA] (PMID 24894866)
- Resveratrol inhibits the reaction [Estradiol results in decreased expression of OGG1 protein] (PMID 24894866)
- [bisphenol A co-treated with Estradiol] results in increased expression of OLAH mRNA (PMID 26496021)
- [Estradiol co-treated with Plant Preparations] results in increased expression of OLFM4 mRNA (PMID 26945725)
- [estradiol 3-benzoate co-treated with [Testosterone co-treated with Estradiol]] results in increased expression of OLR1 mRNA (PMID 32741896)
- [bisphenol A co-treated with Estradiol] results in increased expression of OLR1500 mRNA (PMID 26496021)
- [estradiol 3-benzoate co-treated with [Testosterone co-treated with Estradiol]] results in increased expression of OR10AA1 mRNA (PMID 32741896)
- [bisphenol A co-treated with Estradiol] results in increased expression of OR1F21 mRNA (PMID 26496021)
- [bisphenol A co-treated with Estradiol] results in increased expression of OR1F34 mRNA (PMID 26496021)
- [bisphenol A co-treated with Estradiol] results in increased expression of OR2AG16 mRNA (PMID 26496021)
- [estradiol 3-benzoate co-treated with [Testosterone co-treated with Estradiol]] results in increased expression of OR2B11 mRNA (PMID 32741896)
- [bisphenol A co-treated with Estradiol] results in increased expression of OR2H2 mRNA (PMID 26496021)
- [bisphenol A co-treated with Estradiol] results in decreased expression of OR2N1G mRNA (PMID 26496021)
- [bisphenol A co-treated with Estradiol] results in increased expression of OR3A1 mRNA (PMID 26496021)
- [bisphenol A co-treated with Estradiol] results in increased expression of OR51B17 mRNA (PMID 26496021)
- [bisphenol A co-treated with Estradiol] results in increased expression of OR51B4B mRNA (PMID 26496021)
- [bisphenol A co-treated with Estradiol] results in increased expression of OR51B6 mRNA (PMID 26496021)
- [bisphenol A co-treated with Estradiol] results in increased expression of OR51I1 mRNA (PMID 26496021)
- [bisphenol A co-treated with Estradiol] results in increased expression of OR51K1 mRNA (PMID 26496021)
- [bisphenol A co-treated with Estradiol] results in increased expression of OR51K2 mRNA (PMID 26496021)
- [bisphenol A co-treated with Estradiol] results in increased expression of OR51K7 mRNA (PMID 26496021)
- [bisphenol A co-treated with Estradiol] results in increased expression of OR51Q1 mRNA (PMID 26496021)
- [bisphenol A co-treated with Estradiol] results in increased expression of OR51Q1D mRNA (PMID 26496021)
- [bisphenol A co-treated with Estradiol] results in increased expression of OR51Q1E mRNA (PMID 26496021)
- [bisphenol A co-treated with Estradiol] results in decreased expression of OR52E15C mRNA (PMID 26496021)
- [bisphenol A co-treated with Estradiol] results in increased expression of OR5AS1 mRNA (PMID 26496021)
- [bisphenol A co-treated with Estradiol] results in increased expression of OR5B21 mRNA (PMID 26496021)
- [bisphenol A co-treated with Estradiol] results in increased expression of OR5T16 mRNA (PMID 26496021)
- [bisphenol A co-treated with Estradiol] results in increased expression of OR6C213C mRNA (PMID 26496021)
- [bisphenol A co-treated with Estradiol] results in increased expression of OR6C69 mRNA (PMID 26496021)
- [bisphenol A co-treated with Estradiol] results in increased expression of OR6C74 mRNA (PMID 26496021)
- [bisphenol A co-treated with Estradiol] results in increased expression of OR9S14 mRNA (PMID 26496021)
- [bisphenol A co-treated with Estradiol] results in increased expression of OR9S14B mRNA (PMID 26496021)
- [estradiol 3-benzoate co-treated with [Testosterone co-treated with Estradiol]] results in increased expression of OSM mRNA (PMID 32741896)
- Estradiol promotes the reaction [PRL protein results in increased activity of OTC protein] (PMID 3097147)
- [bisphenol A co-treated with Estradiol] results in increased expression of OTUD1 mRNA (PMID 26496021)
- [estradiol 3-benzoate co-treated with [Testosterone co-treated with Estradiol]] results in decreased expression of OVOL1 mRNA (PMID 32741896)
- [Estradiol co-treated with bisphenol A] results in increased expression of OVOL1 mRNA (PMID 27174447)
- Fulvestrant inhibits the reaction [Estradiol results in increased expression of OVOL1 mRNA] (PMID 36931579)
- [bisphenol A co-treated with Estradiol] results in decreased expression of OXNAD1 mRNA (PMID 26496021)
- [Estradiol co-treated with OXT protein] results in increased expression of SLC5A5 mRNA (PMID 16954431)
- [Estradiol co-treated with Plant Preparations] results in increased expression of OXT mRNA (PMID 26945725)
- Progesterone inhibits the reaction [Estradiol results in increased expression of OXT mRNA] (PMID 17400809)
- [bisphenol A co-treated with Estradiol] results in decreased expression of P2RX1 mRNA (PMID 26496021)
- [estradiol 3-benzoate co-treated with [Testosterone co-treated with Estradiol]] results in decreased expression of P2RX3 mRNA (PMID 32741896)
- [bisphenol A co-treated with Estradiol] results in decreased expression of P2RY1 mRNA (PMID 26496021)
- [estradiol 3-benzoate co-treated with [Testosterone co-treated with Estradiol]] results in increased expression of P2RY12 mRNA (PMID 32741896)
- [estradiol 3-benzoate co-treated with [Testosterone co-treated with Estradiol]] results in increased expression of P2RY13 mRNA (PMID 32741896)
- [bisphenol A co-treated with Estradiol] results in increased expression of P2RY14 mRNA (PMID 26496021)
- [bisphenol A co-treated with Estradiol] results in decreased expression of P3H2 mRNA (PMID 26496021)
- bisphenol A inhibits the reaction [Estradiol binds to P4HB protein] (PMID 16543366)
- [Estradiol co-treated with Plant Preparations] results in increased expression of PADI1 mRNA (PMID 26945725)
- [estradiol 3-benzoate co-treated with [Testosterone co-treated with Estradiol]] results in increased expression of PADI2 mRNA (PMID 32741896)
- [bisphenol A co-treated with Estradiol] results in decreased expression of PAK1IP1 mRNA (PMID 26496021)
- [Estradiol co-treated with Plant Preparations] results in decreased expression of PAMR1 mRNA (PMID 26945725)
- [estradiol 3-benzoate co-treated with [Testosterone co-treated with Estradiol]] results in decreased expression of PANK1 mRNA (PMID 32741896)
- [bisphenol A co-treated with Estradiol] results in increased expression of PAPOLB mRNA (PMID 26496021)
- [bisphenol A co-treated with Estradiol] results in increased expression of PAPSS1 mRNA (PMID 26496021)
- [bisphenol A co-treated with Estradiol] results in decreased expression of PAPSS2 mRNA (PMID 26496021)
- [estradiol 3-benzoate co-treated with [Testosterone co-treated with Estradiol]] results in increased expression of PAQR4 mRNA (PMID 32741896)
- [bisphenol A co-treated with Estradiol] results in increased expression of PAQR8 mRNA (PMID 26496021)
- [bisphenol A co-treated with Estradiol] results in decreased expression of PARD6G mRNA (PMID 26496021)
- Resveratrol inhibits the reaction [Estradiol results in decreased cleavage of PARP1 protein] (PMID 24894866)
- [estradiol 3-benzoate co-treated with [Testosterone co-treated with Estradiol]] results in increased expression of PARP12 mRNA (PMID 32741896)
- [estradiol 3-benzoate co-treated with [Testosterone co-treated with Estradiol]] results in increased expression of PARP14 mRNA (PMID 32741896)
- [bisphenol A co-treated with Estradiol] results in decreased expression of PARP8 mRNA (PMID 26496021)
- [bisphenol A co-treated with Estradiol] results in increased expression of PARP9 mRNA (PMID 26496021)
- [estradiol 3-benzoate co-treated with [Testosterone co-treated with Estradiol]] results in increased expression of PARPBP mRNA (PMID 32741896)
- [bisphenol A co-treated with Estradiol] results in decreased expression of PARVA mRNA (PMID 26496021)
- [estradiol 3-benzoate co-treated with [Testosterone co-treated with Estradiol]] results in increased expression of PARVG mRNA (PMID 32741896)
- Estradiol inhibits the reaction [Nerve Growth Factors deficiency results in increased expression of PAWR mRNA] (PMID 10428045)
- Estradiol inhibits the reaction [Nerve Growth Factors deficiency results in increased expression of PAWR protein] (PMID 10428045)
- [bisphenol A co-treated with Estradiol] results in decreased expression of PCBP2 mRNA (PMID 26496021)
- [estradiol 3-benzoate co-treated with [Testosterone co-treated with Estradiol]] results in increased expression of PCDH17 mRNA (PMID 32741896)
- [bisphenol A co-treated with Estradiol] results in decreased expression of PCDHGC3 mRNA (PMID 26496021)
- [bisphenol A co-treated with Estradiol] results in decreased expression of PCGF2 mRNA (PMID 26496021)
- [bisphenol A co-treated with Estradiol] results in decreased expression of PCK2 mRNA (PMID 26496021)
- 9,10-Dimethyl-1,2-benzanthracene promotes the reaction [Estradiol results in increased expression of PCNA mRNA] (PMID 26945725)
- [alpha-Tocopherol co-treated with beta-Tocopherol co-treated with gamma-Tocopherol co-treated with delta-tocopherol] affects the reaction [Estradiol affects the expression of PCNA protein] (PMID 22389237)
- [Estradiol co-treated with Quercetin] results in increased expression of PCNA protein (PMID 20600213)
- Fulvestrant inhibits the reaction [Estradiol results in decreased expression of PCNA protein] (PMID 36931579)
- Isoflavones inhibits the reaction [Estradiol results in increased expression of PCNA mRNA] (PMID 23288143)
- Plant Preparations inhibits the reaction [9,10-Dimethyl-1,2-benzanthracene promotes the reaction [Estradiol results in increased expression of PCNA mRNA]] (PMID 26945725)
- [bisphenol A co-treated with Estradiol] results in decreased expression of PCP4 mRNA (PMID 26496021)
- [bisphenol A co-treated with Estradiol] results in increased expression of PCSK1 mRNA (PMID 26496021)
- [Testosterone co-treated with Estradiol] results in increased expression of PCSK9 mRNA (PMID 32741896)
- [estradiol 3-benzoate co-treated with [Testosterone co-treated with Estradiol]] results in increased expression of PDCD1 mRNA (PMID 32741896)
- [bisphenol A co-treated with Estradiol] results in increased expression of PDCD2 mRNA (PMID 26496021)
- [bisphenol A co-treated with Estradiol] results in increased expression of PDE10A mRNA (PMID 26496021)
- [estradiol 3-benzoate co-treated with [Testosterone co-treated with Estradiol]] results in increased expression of PDE3A mRNA (PMID 32741896)
- [estradiol 3-benzoate co-treated with [Testosterone co-treated with Estradiol]] results in increased expression of PDE7A mRNA (PMID 32741896)
- [bisphenol A co-treated with Estradiol] results in increased expression of PDGFD mRNA (PMID 26496021)
- [estradiol 3-benzoate co-treated with [Testosterone co-treated with Estradiol]] results in increased expression of PDGFRA mRNA (PMID 32741896)
- [bisphenol A co-treated with Estradiol] results in decreased expression of PDHA1 mRNA (PMID 26496021)
- [bisphenol A co-treated with Estradiol] results in decreased expression of PDP2 mRNA (PMID 26496021)
- [bisphenol A co-treated with Estradiol] results in decreased expression of PDRG1 mRNA (PMID 26496021)
- Tamoxifen inhibits the reaction [Estradiol results in decreased expression of PDYN mRNA] (PMID 7895668)
- [bisphenol A co-treated with Estradiol] results in decreased expression of PELI2 mRNA (PMID 26496021)
- Estradiol affects the reaction [Dronabinol results in increased expression of PENK mRNA] (PMID 12503826)
- Estradiol inhibits the reaction [Gonadal Steroid Hormones deficiency results in decreased expression of PENK mRNA] (PMID 12503826)
- Pentobarbital inhibits the reaction [Estradiol results in increased expression of PENK mRNA] (PMID 8717366)
- Fulvestrant inhibits the reaction [Estradiol results in increased expression of PER1 mRNA] (PMID 17761890)
- [bisphenol A co-treated with Estradiol] results in decreased expression of PEX5 mRNA (PMID 26496021)
- [bisphenol A co-treated with Estradiol] results in decreased expression of PFDN1 mRNA (PMID 26496021)
- [bisphenol A co-treated with Estradiol] results in decreased expression of PFDN2 mRNA (PMID 26496021)
- [bisphenol A co-treated with Estradiol] results in decreased expression of PFKFB4 mRNA (PMID 26496021)
- [estradiol 3-benzoate co-treated with [Testosterone co-treated with Estradiol]] results in increased expression of PGA5 mRNA (PMID 32741896)
- [bisphenol A co-treated with Estradiol] results in increased expression of PGAP4 mRNA (PMID 26496021)
- [estradiol 3-benzoate co-treated with [Testosterone co-treated with Estradiol]] results in increased expression of PGLYRP1 mRNA (PMID 32741896)
- [bisphenol A co-treated with Estradiol] results in decreased expression of PGM2L1 mRNA (PMID 26496021)
- [bisphenol A co-treated with Estradiol] results in decreased expression of PGM5 mRNA (PMID 26496021)
- 11-fluoro-7-(14,14,15,15-pentafluoro-6-methyl-10-thia-6-azapentadecyl)estra-1,3-5(10)-triene-3,17-diol inhibits the reaction [Estradiol results in increased expression of PGR protein] (PMID 22127542)
- bisphenol A inhibits the reaction [Estradiol results in increased expression of PGR protein] (PMID 9783916)
- [Centchroman co-treated with Estradiol] results in decreased expression of PGR protein (PMID 15914137)
- Diethylstilbestrol inhibits the reaction [[Estradiol co-treated with Progesterone] results in increased expression of PGR protein] (PMID 18653720)
- [Estradiol co-treated with Progesterone] results in increased expression of PGR mRNA (PMID 18653720)
- [Estradiol co-treated with Tamoxifen] results in increased expression of PGR protein (PMID 19460436)
- Estradiol promotes the reaction [Progesterone binds to PGR protein] (PMID 7414049, 8812239)
- Fulvestrant inhibits the reaction [Estradiol results in decreased expression of PGR mRNA] (PMID 23209616)
- Genistein inhibits the reaction [Estradiol affects the expression of PGR mRNA] (PMID 17049845)
- Isoflavones inhibits the reaction [Estradiol results in increased expression of PGR mRNA] (PMID 23288143)
- Isoflavones promotes the reaction [Estradiol results in increased expression of PGR mRNA] (PMID 23288143)
- Methylcholanthrene inhibits the reaction [Estradiol results in increased expression of PGR mRNA] (PMID 26372666)
- Methylcholanthrene inhibits the reaction [Estradiol results in increased expression of PGR protein] (PMID 26372666)
- ormeloxifene inhibits the reaction [Estradiol results in increased expression of PGR mRNA] (PMID 19460436)
- [Progesterone co-treated with Estradiol] affects the expression of PGR mRNA (PMID 24777823)
- Tamoxifen inhibits the reaction [Estradiol results in increased expression of PGR mRNA] (PMID 12834913, 19460436)
- [bisphenol A co-treated with Estradiol] results in decreased expression of PHB2 mRNA (PMID 26496021)
- [estradiol 3-benzoate co-treated with [Testosterone co-treated with Estradiol]] results in increased expression of PHGR1 mRNA (PMID 32741896)
- [bisphenol A co-treated with Estradiol] results in decreased expression of PHKB mRNA (PMID 26496021)
- [bisphenol A co-treated with Estradiol] results in increased expression of PHLDB3 mRNA (PMID 26496021)
- [estradiol 3-benzoate co-treated with [Testosterone co-treated with Estradiol]] results in decreased expression of PHOSPHO1 mRNA (PMID 32741896)
- [bisphenol A co-treated with Estradiol] results in increased expression of PHTF2 mRNA (PMID 26496021)
- [bisphenol A co-treated with Estradiol] results in decreased expression of PHYH mRNA (PMID 26496021)
- [bisphenol A co-treated with Estradiol] results in increased expression of PIGL mRNA (PMID 26496021)
- [estradiol 3-benzoate co-treated with [Testosterone co-treated with Estradiol]] results in decreased expression of PIGU mRNA (PMID 32741896)
- [bisphenol A co-treated with Estradiol] results in decreased expression of PIK3AP1 mRNA (PMID 26496021)
- [estradiol 3-benzoate co-treated with [Testosterone co-treated with Estradiol]] results in increased expression of PIK3CD mRNA (PMID 32741896)
- Estradiol inhibits the reaction [Cisplatin results in increased expression of PIK3R1 protein] (PMID 36567042)
- [bisphenol A co-treated with Estradiol] results in increased expression of PIK3R3 mRNA (PMID 26496021)
- [estradiol 3-benzoate co-treated with [Testosterone co-treated with Estradiol]] results in increased expression of PILRB2 mRNA (PMID 32741896)
- [estradiol 3-benzoate co-treated with [Testosterone co-treated with Estradiol]] results in increased expression of PILRB2L1 mRNA (PMID 32741896)
- [estradiol 3-benzoate co-treated with [Testosterone co-treated with Estradiol]] results in increased expression of PILRB2L3 mRNA (PMID 32741896)
- [estradiol 3-benzoate co-treated with [Testosterone co-treated with Estradiol]] results in increased expression of PILRB-PS6 mRNA (PMID 32741896)
- [estradiol 3-benzoate co-treated with [Testosterone co-treated with Estradiol]] results in increased expression of PINLYP mRNA (PMID 32741896)
- [estradiol 3-benzoate co-treated with [Testosterone co-treated with Estradiol]] results in increased expression of PIP4K2A mRNA (PMID 32741896)
- [estradiol 3-benzoate co-treated with [Testosterone co-treated with Estradiol]] results in increased expression of PIRA12 mRNA (PMID 32741896)
- [estradiol 3-benzoate co-treated with [Testosterone co-treated with Estradiol]] results in increased expression of PIRA2 mRNA (PMID 32741896)
- [estradiol 3-benzoate co-treated with [Testosterone co-treated with Estradiol]] results in increased expression of PIRB mRNA (PMID 32741896)
- [bisphenol A co-treated with Estradiol] results in increased expression of PLA2G10 mRNA (PMID 26496021)
- [estradiol 3-benzoate co-treated with [Testosterone co-treated with Estradiol]] results in increased expression of PLA2G2A mRNA (PMID 32741896)
- [estradiol 3-benzoate co-treated with [Testosterone co-treated with Estradiol]] results in increased expression of PLA2G2D mRNA (PMID 32741896)
- [bisphenol A co-treated with Estradiol] results in increased expression of PLA2G2F mRNA (PMID 26496021)
- [bisphenol A co-treated with Estradiol] results in increased expression of PLA2G5 mRNA (PMID 26496021)
- [estradiol 3-benzoate co-treated with [Testosterone co-treated with Estradiol]] results in increased expression of PLA2G5 mRNA (PMID 32741896)
- [estradiol 3-benzoate co-treated with [Testosterone co-treated with Estradiol]] results in increased expression of PLA2G7 mRNA (PMID 32741896)
- [bisphenol A co-treated with Estradiol] results in decreased expression of PLAAT1 mRNA (PMID 26496021)
- [bisphenol A co-treated with Estradiol] results in increased expression of PLAC8 mRNA (PMID 26496021)
- [estradiol 3-benzoate co-treated with [Testosterone co-treated with Estradiol]] results in increased expression of PLAC8 mRNA (PMID 32741896)
- [bisphenol A co-treated with Estradiol] results in increased expression of PLAG1 mRNA (PMID 26496021)
- [estradiol 3-benzoate co-treated with [Testosterone co-treated with Estradiol]] results in increased expression of PLAT mRNA (PMID 32741896)
- [estradiol 3-benzoate co-treated with [Testosterone co-treated with Estradiol]] results in increased expression of PLAUR mRNA (PMID 32741896)
- [estradiol 3-benzoate co-treated with [Testosterone co-treated with Estradiol]] results in increased expression of PLBD1 mRNA (PMID 32741896)
- [estradiol 3-benzoate co-treated with [Testosterone co-treated with Estradiol]] results in increased expression of PLCB2 mRNA (PMID 32741896)
- [bisphenol A co-treated with Estradiol] results in decreased expression of PLCG1 mRNA (PMID 26496021)
- [Testosterone co-treated with Estradiol] results in increased expression of PLCL1 mRNA (PMID 32741896)
- [estradiol 3-benzoate co-treated with [Testosterone co-treated with Estradiol]] results in increased expression of PLCL2 mRNA (PMID 32741896)
- [estradiol 3-benzoate co-treated with [Testosterone co-treated with Estradiol]] results in decreased expression of PLCZ1 mRNA (PMID 32741896)
- [estradiol 3-benzoate co-treated with [Testosterone co-treated with Estradiol]] results in increased expression of PLD2 mRNA (PMID 32741896)
- [estradiol 3-benzoate co-treated with [Testosterone co-treated with Estradiol]] results in increased expression of PLD4 mRNA (PMID 32741896)
- [estradiol 3-benzoate co-treated with [Testosterone co-treated with Estradiol]] results in increased expression of PLEK mRNA (PMID 32741896)
- [bisphenol A co-treated with Estradiol] results in increased expression of PLEKHH1 mRNA (PMID 26496021)
- [bisphenol A co-treated with Estradiol] results in increased expression of PLET1 mRNA (PMID 26496021)
- [Estradiol co-treated with Plant Preparations] results in increased expression of PLET1 mRNA (PMID 26945725)
- [Testosterone co-treated with Estradiol] results in increased expression of PLET1 mRNA (PMID 32741896)
- [estradiol 3-benzoate co-treated with [Testosterone co-treated with Estradiol]] results in increased expression of PLOD2 mRNA (PMID 32741896)
- [bisphenol A co-treated with Estradiol] results in increased expression of PLS1 mRNA (PMID 26496021)
